MNXR174963: oligopeptide-transporting ATPase

Reaction: H(+) [side 1] + ADP [side 1] + L-tyrosyl-L-arginine [side 1] + phosphate [side 1] = ATP [side 1] + L-tyrosyl-L-arginine [side 2] + H2O [side 1]
Mass and charge balanced. Transport between compartments.
Compounds:
- H(+) (MNXM1; mnx:PROTON), H, charge 1, SMILES [H+]
- ADP (MNXM40333; chebi:456216), C10H12N5O10P2, charge -3, SMILES NC1=NC=NC2=C1N=CN2[C@@H]1O[C@H](COP(=O)([O-])OP(=O)([O-])[O-])[C@@H](O)[C@H]1O
- L-tyrosyl-L-arginine (MNXM4649; chebi:58184), C15H24N5O4, charge 1, SMILES NC(=[NH2+])NCCC[C@H](NC(=O)[C@@H]([NH3+])CC1=CC=C(O)C=C1)C(=O)[O-]
- phosphate (MNXM9; chebi:43474), HO4P, charge -2, SMILES [H]OP(=O)([O-])[O-]
- ATP (MNXM3; chebi:30616), C10H12N5O13P3, charge -4, SMILES NC1=NC=NC2=C1N=CN2[C@@H]1O[C@H](COP(=O)([O-])OP(=O)([O-])OP(=O)([O-])[O-])[C@@H](O)[C@H]1O
- H2O (WATER; mnx:WATER), H2O, charge 0, SMILES [H]O[H]
EC numbers: 3.6.3.23 (Transferred entry: 7.4.2.6)

The same reaction in each source database:
- ModelSEED rxn18651 (oligopeptide-transporting ATPase; 3.6.3.23-RXN.ce.metaexp.CPD-210_CPD-210; ATP phosphohydrolase (oligopeptide-importing); oligopeptide permease): H2O [inside] + ATP [inside] + Kyotorphin [outside] = ADP [inside] + Phosphate [inside] + H+ [inside] + Kyotorphin [inside]
